Relations of Homo sapiens PKMYT1 in HumanCyc, through Pathway Commons
The pairs below are inferred automatically from reactions and complexes. Any citations are for those, not for the pair itself.

PKMYT1 catalyses a step that follows the step catalysed by OGA [PMID 11788610].